MNXR169561: reaction in the MetaNetX namespace

Reaction: (4Z,7Z,10Z,13Z,16Z)-docosapentaenoate + O2 = 14-hydroperoxy-(4Z,7Z,10Z,12E,16Z)-docosapentaenoate
Mass and charge balanced.
Compounds:
- (4Z,7Z,10Z,13Z,16Z)-docosapentaenoate (MNXM11427; chebi:77226), C22H33O2, charge -1, SMILES CCCCC/C=C\C/C=C\C/C=C\C/C=C\C/C=C\CCC(=O)[O-]
- O2 (MNXM735438; chebi:15379), O2, charge 0, SMILES O=O
- 14-hydroperoxy-(4Z,7Z,10Z,12E,16Z)-docosapentaenoate (MNXM163124; chebi:133799), C22H33O4, charge -1, SMILES CCCCC/C=C\CC(/C=C/C=C\C/C=C\C/C=C\CCC(=O)[O-])OO

The same reaction in each source database:
- Rhea 50824: (4Z,7Z,10Z,13Z,16Z)-docosapentaenoate + O2 = 14-hydroperoxy-(4Z,7Z,10Z,12E,16Z)-docosapentaenoate
